his-34 (WB:WBGene00001908)
Organism: Caenorhabditis elegans
Type: Gene Ontology causal activity model

Annotated activities:
- his-11 acts in innate immune response [expression pattern: PMID 16968778]